A KEGG ortholog group

[Pathways]
  Influenza A (map05164)

[Functional classification]
  KEGG Orthology (KO) > Brite Hierarchies > Protein families: genetic information processing > Spliceosome
  KEGG Orthology (KO) > Brite Hierarchies > Protein families: genetic information processing > DNA repair and recombination proteins
  Spliceosome > Other splicing related proteins > Spliceosome associated proteins (SAPs) > hnRNP proteins
  DNA repair and recombination proteins > Eukaryotic type > DSBR (double strand breaks repair) > HR (homologous recombination) > Other HR factors

The ortholog described above: heterogeneous nuclear ribonucleoprotein U-like protein 1
KEGG ortholog K15047
Symbol: HNRNPUL1

[Genes in model organisms]
  Homo sapiens (human): HNRNPUL1
  Mus musculus (house mouse): Hnrnpul1
  Rattus norvegicus (rat): Hnrnpul1
  Danio rerio (zebrafish): hnrnpul1l, hnrnpul1
  Oryza sativa japonica (Japanese rice): 4337138

[References]
  Kzhyshkowska J et al. Regulation of transcription by the heterogeneous nuclear ribonucleoprotein E1B-AP5 is mediated by complex formation with the novel bromodomain-containing protein BRD7. Biochem J 371:385-93 (2003) doi:10.1042/BJ20021281
  Gabler S et al. E1B 55-kilodalton-associated protein: a cellular protein with RNA-binding activity implicated in nucleocytoplasmic transport of adenovirus and cellular mRNAs. J Virol 72:7960-71 (1998) PMID:9733834
